RS194B
Dugesia japonica, Comparative Toxicogenomics Database, MeSH C572498

Effects on cell and tissue processes:
- RS194B inhibits the reaction [diazoxon results in decreased acetylcholinesterase activity] (PMID 27990564)
